Staphylococcus aureus N315 (BioModels MODEL2007150001): Xylene degradation
Organism: Staphylococcus aureus
1 reaction and 1 gene.
The model assigns no subsystems; reactions are grouped by the KEGG pathway of their KEGG reaction, so a group may be only a fragment of its pathway.

reaction | equation | compartment | EC | gene rule | PMID
acetaldehyde:NAD+ oxidoreductase (CoA-acetylating) | Acetaldehyde + CoA + NAD+ <-> Acetyl-CoA + NADH + H+ | cytosol | 1.2.1.10 | SA0143 | -